Organism: Escherichia coli K-12 MG1655
Location: Cell inner membrane; Multi-pass membrane protein
General function: Involved in respiratory electron transport chain
Specific function: Formate dehydrogenase allows E.coli to use formate as major electron donor during anaerobic respiration, when nitrate is used as electron acceptor. Subunit gamma is the cytochrome b556(FDN) component of the formate dehydrogenase

Metabolites:
Carbon dioxide; Formic acid; Hydrogen ion; Menaquinol 8; NAD; NADH; Ubiquinol-8; Ubiquinone-8

Gene Ontology:
Component: cell part; formate dehydrogenase complex; integral to membrane; intrinsic to membrane; macromolecular complex; membrane; membrane part; protein complex
Function: catalytic activity; electron carrier activity; formate dehydrogenase activity; oxidoreductase activity; oxidoreductase activity, acting on the aldehyde or oxo group of donors; oxidoreductase activity, acting on the aldehyde or oxo group of donors, NAD or NADP as acceptor
Process: cellular metabolic process; cellular respiration; electron transport chain; energy derivation by oxidation of organic compounds; generation of precursor metabolites and energy; metabolic process; respiratory electron transport chain

References:
PMID 9097039, PMID 1834669, PMID 9278503, PMID 15919996, PMID 16738553, PMID 11884747

Protein: Formate dehydrogenase, nitrate-inducible, cytochrome b556(fdn) subunit (fdnI, b1476, UniProt P0AEK7); also called Anaerobic formate dehydrogenase cytochrome b556 subunit, Formate dehydrogenase-N subunit gamma, FDH-N subunit gamma